Pathway figure: Alternative Th network
Paper: A method for the generation of standardized qualitative dynamical systems of regulatory networks. Luis Mendoza, et al. Theor Biol Med Model. 2006;3:13-13. PMC1440308, F5
Possible Homo sapiens genes, matched automatically to the figure's text: IL4, IL2, IL10

Caption: Alternative Th network. T helper pathway published in [70], reinterpreted as a signaling network.
